rhox homeobox family member 1
KEGG ortholog K24902
Symbol: RHOXF1

Functional classification:
* KEGG Orthology (KO) > Brite Hierarchies > Protein families: genetic information processing > Transcription factors
* Transcription factors > Eukaryotic type > Helix-turn-helix > Homeo domain Paired-related

Genes in model organisms:
* Homo sapiens (human): RHOXF1

References:
* Geserick C et al. OTEX, an androgen-regulated human member of the paired-like class of homeobox genes. Biochem J 366:367-75 (2002) PMID:11980563
